CF regimen
Homo sapiens, Comparative Toxicogenomics Database, MeSH C095424

CF regimen results in decreased expression of mRNA:
- ABCC1, TYMP, TYMS (PMID 17638652)
